Ortholog: malonyl-CoA/methylmalonyl-CoA synthetase
KEGG ortholog K18660
Symbol: ACSF3
EC: 6.2.1.76, 6.2.1.-

## Reactions catalysed
- Methylmalonate + CoA + ATP <=> (R)-Methylmalonyl-CoA + AMP + Diphosphate (R03383)
- ATP + Malonate + CoA <=> AMP + Diphosphate + Malonyl-CoA (R12300)

## Pathways
- Fatty acid biosynthesis (map00061)
- Valine, leucine and isoleucine degradation (map00280)
- Metabolic pathways (map01100)
- Fatty acid metabolism (map01212)

## Modules
- Fatty acid biosynthesis in mitochondria, animals (M00873)

## Diseases
- Combined malonic and methylmalonic aciduria (H02109)

## Functional classification
- Enzymes > 6. Ligases > 6.2  Forming carbon-sulfur bonds > 6.2.1  Acid-thiol ligases > 6.2.1.76  malonate---CoA ligase

## Genes in model organisms
- Homo sapiens (human): ACSF3
- Mus musculus (house mouse): Acsf3
- Drosophila melanogaster (fruit fly): Acsf3
- Arabidopsis thaliana (thale cress): AAE13
- Rattus norvegicus (rat): Acsf3
- Danio rerio (zebrafish): acsf3
- Oryza sativa japonica (Japanese rice): 4327020

## Cross-references
- COG: COG0318
- GO: 0090409

## References
- Sloan JL et al. Exome sequencing identifies ACSF3 as a cause of combined malonic and methylmalonic aciduria. Nat Genet 43:883-6 (2011) doi:10.1038/ng.908
- Chen H et al. Malonyl-CoA synthetase, encoded by ACYL ACTIVATING ENZYME13, is essential for growth and development of Arabidopsis. Plant Cell 23:2247-62 (2011) doi:10.1105/tpc.111.086140
- Witkowski A et al. Mammalian ACSF3 protein is a malonyl-CoA synthetase that supplies the chain extender units for mitochondrial fatty acid synthesis. J Biol Chem 286:33729-36 (2011) doi:10.1074/jbc.M111.291591
